Kinase: Mapk1 (mitogen-activated protein kinase 1)
Organism: Mus musculus
Source: PhosphoSitePlus kinase-substrate dataset
Notation: residue and position, then seven residues on each side, with modifiable residues in lower case

Substrates (173):
- Prkca: T638 TRGQPVLtPPDQLVI in Pkinase_C (in vivo and in vitro)
- Cnot12: T131 KEDLPPLtPPARCAA (in vitro); T1025 GGLLsPstPHsRDGA (in vitro)
- Stim1: S608 PSVPPGGsPLLDSSH (in vivo and in vitro, human kinase); S621 SHSLSPSsPDPDTPs (in vivo and in vitro, human kinase); S575 LVEKLPDsPALAKKT (in vivo and in vitro, human kinase)
- Ndel1: T219 ASLsLPAtPVGKGTE in NUDE_C (in vivo)
- Foxo1: S475 PPHNDIMsPVDPGVA in FOXO_KIX_bdg (in vivo and in vitro); S326 stISGRLsPIMtEQD (in vivo); S429 TYGQSSMsPLPQMPM in FOXO_KIX_bdg (in vivo and in vitro); T557 NRLtPVKtPLQVPLS (in vitro); S415 NTSLNsPsPNYSKYT (in vivo and in vitro); S413 PPNTSLNsPsPNYSK (in vivo and in vitro); S467 KELLtsDsPPHNDIM in FOXO_KIX_bdg (in vivo and in vitro); S284 GQEGPGDsPGSQFSK (in vivo); S246 EGGkSGksPRRRAAs (in vivo and in vitro); S295 QFSKWPAsPGSHsND (in vivo)
- Ptk2: S910 KLQPQEIsPPPTANL (in vivo and in vitro)
- Cfl1: T25 MkVRKSstPEEVKkR in Cofilin_ADF (in vivo and in vitro); T25 MkVRKSstPEEVKkR in Cofilin_ADF (in vivo, human kinase)
- Cebpb: T188 sSssPPGtPSPADAK (in vivo and in vitro); T188 sSssPPGtPSPADAK (in vitro, human kinase)
- Tfpi: S210 NNIVVPQsPKVPRRR (in vitro)
- Cdc42ep1: S113 SPAPPPIsPIIKNAI (in vitro)
- Cnn3: S293 QGtGTNGsEIsDsDy (in vitro)
- Stk10: T950 EAEPRPTtPsKASNF (in vitro)
- Ahnak: S4879 DVEFDIKsPKFKAEA (in vitro); S2985 GPsLDIKsPKLDVNA (in vitro); S217 PsGsGPAsPttGsAV (in vitro); S4890 KAEAPLPsPKLEGEI (in vitro); T695 LPEVsVKtPKIsMPD (in vitro); S4906 VPDVDIssPGINVEA (in vitro); T5567 REFsAPstPtGtLEF (in vitro)
- Dlgap5: S328 SYQVAPLsPRSANAF (in vitro)
- Zfp36: S220 PPGDLPLsPSAFSAA (in vitro, human kinase)
- Mapkapk2: T320 QsTKVPQtPLHtsRV (in vitro)
- Rell1: T262 VNGDVPAtPVKRERs (in vitro)
- Cry1 (cryptochrome circadian regulator 1): S247 NANSLLAsPtGLSPY (in vivo and in vitro, chicken kinase)
- Tanc1 (tetratricopeptide repeat, ankyrin repeat and coiled-coil containing 1): S1561 SSQNPPPsPMPGRVS (in vitro)
- Nrip1 (nuclear receptor interacting protein 1): T202 KDQKSGPtLPDVtPN in NRIP1_repr_1 (in vivo); T207 GPtLPDVtPNLIRDS in NRIP1_repr_1 (in vivo)
- Junb: S256 RDAtPPVsPINMEDQ (in vivo)
- Th: S31 KQAEAVtsPRFIGRR in TOH_N (in vivo); S31 KQAEAVtsPRFIGRR in TOH_N (in vitro, human kinase)
- Gata1: S26 VDSALVSsPSDSTGF (in vivo)
- Grm5: S1158 LVALtPPsPFRDSVD in GluR_Homer-bdg (in vivo, human kinase)
- Ubap2l (ubiquitin-associated protein 2-like): T864 IPFPtPTtPLTGRDG (in vitro)
- Crybg1: T655 QDATsPLtPTRLLNI (in vitro)
- Safb (scaffold attachment factor B): S366 RAPtAALsPEPQDsK (in vitro)
- Rcan1: S165 FLIsPPAsPPVGWKQ in Calcipressin (in vitro)
- Trp53: S18 IsLELPLsQEtFsGL in P53_TAD (in vivo and in vitro)
- Pttg1: S162 LLHLGPPsPLKTPFL in Securin (in vivo and in vitro, human kinase)
- Cbx7: T119 TNGPPPWtPTLPSSE in CBX7_C (in vitro, human kinase)
- Tnfrsf1a: S299 PVSStPIsPIFGPSN (in vivo and in vitro); S273 PAPsPAFsPTSGFNP (in vivo and in vitro); S269 KPLtPAPsPAFsPTS (in vivo and in vitro); T265 EKAGKPLtPAPsPAF (in vivo and in vitro); S291 FStPGFSsPVSStPI (in vitro, human kinase); S299 PVSStPIsPIFGPSN (in vitro, human kinase); S273 PAPsPAFsPTSGFNP (in vitro, human kinase); T296 FSsPVSStPIsPIFG (in vitro, human kinase); T286 NPTLGFStPGFSsPV (in vitro, human kinase); S269 KPLtPAPsPAFsPTS (in vitro, human kinase); T265 EKAGKPLtPAPsPAF (in vitro, human kinase)
- Ahctf1: T1954 TGLDVPAtPRKRGRP (in vitro)
- Phf2: S651 KALRPPssPGVFGAL (in vitro)
- Mast1: S1260 KsAEPPRsPLLKRVQ (in vitro)
- Neurod1: S162 EILRSGKsPDLVSFV in Neuro_bHLH (in vitro, human kinase); S259 ALEPFFEsPLTDCTs in Neuro_bHLH (in vitro, human kinase); S274 PSFDGPLsPPLSING in Neuro_bHLH (in vitro, human kinase); S266 sPLTDCTsPSFDGPL in Neuro_bHLH (in vitro, human kinase)
- Elk1: S384 IHFWSTLsPIAPRsP (in vivo); T354 QAPGPALtPSLLPTH (in vitro, human kinase); S390 LsPIAPRsPAKLSFQ (in vitro, human kinase); T337 GGQGPERtPGSGTSS (in vitro, human kinase); T369 TLtPVLLtPSSLPPS (in vitro, human kinase); S423 LStPVVLsPGPQKP_ (in vitro, human kinase); S384 IHFWSTLsPIAPRsP (in vitro, human kinase); T418 ISVDGLStPVVLsPG (in vitro, human kinase); T364 LLPTHTLtPVLLtPS (in vitro, human kinase)
- Ahnak2: T510 IPASTIQtPSYGFSL (in vitro)
- Irs2 (insulin receptor substrate 2): T653 DDGyMPMtPGAALRs (in vitro)
- Pdxdc1: T691 tGVtPPPtPLGtRSK (in vitro)
- Cdc42ep2: S101 RELPDGLsPLLKNAI (in vitro)
- Slx9: S38 VEPALPQsPAGGAGA (in vitro)
- Ets1: S41 VPLLtPSsKEMMSQA (in vitro); T38 CADVPLLtPSsKEMM (in vitro); T38 CADVPLLtPSsKEMM (in vivo, human kinase)
- Myocd: S812 EVLLNSHsPIGKVSD (in vivo and in vitro, human kinase); S859 ELLPGPLsPMHAQLs (in vivo and in vitro, human kinase); T893 TMEWLDLtPPSSTPG (in vivo and in vitro, human kinase); S866 sPMHAQLsPPSVDSS (in vivo and in vitro, human kinase)
- Cited2: T166 KHSGGSStPGGAGGS in CITED (in vivo, human kinase)
- Etv1: S146 tPSStPVsPLHHASP in ETS_PEA3_N (in vivo); T139 MRPSNPPtPSStPVs in ETS_PEA3_N (in vivo); T143 NPPtPSStPVsPLHH in ETS_PEA3_N (in vivo); S94 KIKKEPHsPCSELGS in ETS_PEA3_N (in vivo)
- Fosl2: T322 SDSLNsPtLLAL___ (in vitro); S200 ISPEERRsPPtsGLQ (in vitro); S120 RRRDEQLsPEEEEKR (in vitro); S230 QEPPEEDsPSSSAGM (in vitro); S320 QSSDSLNsPtLLAL_ (in vitro); T322 SDSLNsPtLLAL___ (in vivo, human kinase); S320 QSSDSLNsPtLLAL_ (in vivo, human kinase)
- Erf: T529 GEsGGPLtPRRVssD (in vitro)
- Kcnd2: S616 EGDDRPEsPEYsGGN (in vivo); T607 IPtPPVttPEGDDRP (in vivo, human kinase); S616 EGDDRPEsPEYsGGN (in vivo, human kinase); T602 TAIISIPtPPVttPE (in vivo, human kinase)
- Tpx2: T369 KIARDPQtPILQtKY in TPX2_importin (in vitro)
- Bik: T116 IWSWRVLtPGAWVSP in bcl-2I13 (in vitro); T116 IWSWRVLtPGAWVSP in bcl-2I13 (in vivo, human kinase)
- Hnrnph2: S104 LKHtGPNsPDtANDG (in vitro)
- Myo9b: T1317 RATGAALtPtEERRI (in vitro)
- Mast4: S1436 KsAEPPRsPLLKRVQ (in vitro)
- Bcl2l11: S55 GDRCPHGsPQGPLAP (in vivo); S65 GPLAPPAsPGPFATR (in vivo); S100 FSFDTDRsPAPMsCD (in vivo); T112 sCDKStQtPsPPCQA (in vivo)
- Cep170 (centrosomal protein 170): T562 EERKPLStPGFHNsE (in vitro)
- Gata4: S105 AYTPPPVsPRFSFPG in GATA-N (in vitro)
- Phldb1: S463 MRELPPLsPsLsRRA (in vitro); S445 RTLQPPEsPRLGRRG (in vitro)
- Jak2: S523 GISDVQIsPtLQRHN (in vivo, human kinase)
- Pparg: S273 TGkTTDKsPFVIYDM (in vivo and in vitro, human kinase); S112 AIkVEPAsPPYYSEK (in vitro, human kinase)
- Gata6: S264 ASARFPYsPSPPMAN in GATA-N (in vivo)
- Pla2g4a: S505 LNTSYPLsPLRDFss in PLA2_B (in vitro)
- Ets2: T72 SCELPLLtPCSKAVM (in vitro)
- Atf2: T53 IVADQtPtPtRFLKN (in vivo and in vitro); T53 IVADQtPtPtRFLKN (in vivo, human kinase)
- Tbc1d23: T514 sFIENSStPVDRHVs in TBC1D23_C (in vitro)
- Sorbs3: T648 SQTQSLNtPGPTLSH (in vitro)
- Sned1: T1239 NDHSAPEtPTQSSRF (in vitro)
- Stat1: S727 tDNLLPMsPEEFDEM in STAT1_TAZ2bind (in vivo and in vitro)
- Map2k1: T292 EtPPRPRtPGRPLsS in Pkinase (in vivo and in vitro); T386 IGLNQPstPtHAASI (in vivo and in vitro)
- Nid1: S331 HNVPRILsPGYEATE (in vitro)
- Rps3: T221 kDEILPttPIsEQkG (in vitro)
- Ksr1: T274 AKLKPPRtPPPPsRK (in vivo and in vitro); T260 sFItPPttPQLRRHA (in vivo and in vitro); S443 TTSSTPSsPAPFLTS (in vivo and in vitro); S443 TTSSTPSsPAPFLTS (in vivo, human kinase)
- Dlg5: T1279 ERIKIPLtPRYPRSV (in vitro)
- Rps6ka5: T764 LssNPLMtPDILGSS (in vitro, human kinase); T645 PDNQPLKtPCFTLHY in Pkinase (in vitro, human kinase)
- Papola (poly (A) polymerase alpha): S537 DNSMSVPsPTSAMKT (in vivo and in vitro, human kinase)
- Rps6ka3: T577 AENGLLMtPCYtANF in Pkinase (in vitro, human kinase); S227 DHEKKAysFCGtVEy in Pkinase (in vitro, human kinase); S386 HQLFRGFsFVAITSD in Pkinase_C (in vitro, human kinase)
- Itpr1: S436 AFAIVPVsPAEVRDL (in vivo and in vitro, human kinase); S1765 sFGNGPLsPGGPSkP (in vitro, human kinase)
- Smad4: T276 GSRTAPYtPNLPHHQ (in vivo and in vitro); S367 RFCLGQLsNVHRTEA in MH2 (in vivo and in vitro, human kinase)
- Cep170b: T968 KNGPsPTtPQtPGPQ in CEP170_C (in vitro); T529 PVLPAPLtPRGAsPV (in vitro)
- Nup153: T610 sVLDILktPGFAsPK in Nup153 (in vitro)
- Rai14: T249 SQDADLKtPtKPKQH in Ank_2 (in vitro)
- Nr0b2: S26 TILYALLsPSPRTRP (in vivo and in vitro, human kinase)
- Dync1li1 (dynein cytoplasmic 1 light intermediate chain 1): S516 VsPttPtsPtEGEAs in DLIC (in vitro)
- Tpr: S2223 GFAEAIHsPQVAGVP (in vitro); T2205 EDRTVPstPtLVVPH (in vitro); T2184 VGrGLQLtPGIGGMQ (in vitro)
- Supv3l1: S725 NKATEPLsPSDKELP (in vitro)
- Oga: T709 FFQPPPLtPTSKVYT (in vitro)
- Irs1: S612 DDGyMPMsPGVAPVP (in vitro)
- Nfatc4: S676 SNGRRKRsPTQSFKF in RHD_dimer (in vivo)
- Stmn1: S38 sVPdFPLsPPKKKDL in Stathmin (in vitro); S25 QAFELILsPRskEsV in Stathmin (in vivo and in vitro); S25 QAFELILsPRskEsV in Stathmin (in vitro, human kinase)
- Mcrip1: T30 tNssEIFtPAHEENV in FAM195 (in vitro)
- Cry2: S265 NANSLLAsPTGLSPY (in vivo and in vitro, chicken kinase)
- Ep300: S2276 PAQPNPMsPQQHMLP (in vivo and in vitro, human kinase); S2364 MEQGHFAsPDQNSML (in vivo and in vitro, human kinase); S2312 RsPQPVPsPRPQsQP (in vivo and in vitro, human kinase)
- Gja1: S282 tAPLsPMsPPGykLV (in vivo); S279 SsPtAPLsPMsPPGy (in vivo); S255 HAtTGPLsPskDCGs (in vitro)
- Lmna: S22 QAsstPLsPtRItRL (in vitro)
- Xrn2: T439 FTPSGILtPHALGsR in XRN_M (in vitro)
- Lin28a: S200 EEEEEIHsPALLPEA (in vivo, human kinase)
- Amph: S293 PAPVRPRsPsQtRKG (in vitro, human kinase)
- Dennd4c: S1221 DSEDKLFsPVISRNL (in vitro)
- Klc1: S459 YKACKVDsPtVtttL (in vivo and in vitro, human kinase)
- Prrc2a: S1002 tPPGGNLsPAPRLRR (in vitro); S1217 KLISGPLsPMsRAGN (in vitro); T609 EEVPPPttPPAPKME (in vitro)
- Dcp1a: S339 LPLsPVLsPTLPAEA (in vivo); S335 PsYTLPLsPVLsPTL (in vivo); S339 LPLsPVLsPTLPAEA (in vitro, human kinase); S335 PsYTLPLsPVLsPTL (in vitro, human kinase)
- Ager (advanced glycosylation end product-specific receptor): S376 EERKAPEsQEDEEER (in vivo, human kinase)
- Supt5: S664 VGGFtPMsPRISsPM (in vitro)
- Noxa1: Y252 GHTSPGLyDSLLASR (in vivo)
- Tgfb1i1: S141 SSPTVPPsPFPAPSK (in vitro)
- Nr2c1: T210 sPLAAtPtFVTDSET (in vivo, human kinase)
- Khdrbs1: T71 PPLLPPStPGPDAtV (in vivo); S58 PrGGArAsPAtQPPP (in vivo); T84 tVVGSAPtPLLPPSA (in vivo); T71 PPLLPPStPGPDAtV (in vitro, human kinase); S58 PrGGArAsPAtQPPP (in vivo and in vitro, human kinase); T84 tVVGSAPtPLLPPSA (in vitro, human kinase)
- Jun: S246 PGEtPPLsPIDMESQ (in vitro)
- Det1: S66 PCFLRKFsPDGRYFI (in vivo, human kinase); S458 SAQSYSGsPYLDLSL in Det1 (in vivo, human kinase)
- Ola1: Y236 VNLsEkDyIRKKNKW (in vitro, human kinase); T325 AWTIRKGtKAPQAAG (in vivo and in vitro, human kinase)
- Rbfox2: T65 GMQNEPLtPGYHGFP (in vitro)
- Gli2: T885 ATGGPPPtPLPGLDR (in vitro)
- Npas4: S580 KLPPsPSsPGNGDCT (in vivo, human kinase); T427 LVCTPPYtPHQPGGC (in vivo, human kinase); T423 LSKDLVCtPPYtPHQ (in vivo, human kinase); S615 GLLtPEAsPVKQSFF (in vivo, human kinase); T611 LVPEGLLtPEAsPVK (in vivo, human kinase); S577 LYEKLPPsPSsPGNG (in vivo, human kinase)
- Pgr: S294 SPIAPGRsPLATTVV in Prog_receptor (in vitro); S294 SPIAPGRsPLATTVV in Prog_receptor (in vivo, human kinase)
- Bcl2: S70 RDMAARtsPLRPLVA (in vivo); S70 RDMAARtsPLRPLVA (in vivo and in vitro, human kinase)
- Ssbp3: T360 GIsNPPGtPRDDGEL in SSDP (in vitro)
- Egfr: T695 RELVEPLtPsGEAPN (in vitro)
- Pkm: S37 MCRLDIDsAPItARN (in vivo, human kinase)
- Adrb3: S247 GRFsPEEsPPsPSRS in 7tm_1 (in vivo, human kinase)
- Eif4enif1: S114 DDLDVVLsPQRRsFG in EIF4E-T (in vitro)
- Dync1i2 (dynein cytoplasmic 1 intermediate chain 2): S81 PIVPPPMsPssKsVs (in vitro)
- Arhgef17: T695 VsPEtPPtPGALRRR (in vitro)
- Akap12: S273 KPLEsPtsPVSNETT (in vitro)
- Mcl1: T144 ADGsLPStPPPPEEE (in vitro, human kinase)
- Wiz: S1016 GLTHPsssPLLKKAP (in vitro)
- H3f3b: S28 ATkAArksAPSTGGV in Histone (in vitro)
- Dnm1l (dynamin 1-like): S622 PIPIMPAsPQKGHAV (in vivo, human kinase)
- Ncor2: T1718 LPVLVPPtPGTPATA (in vitro)
- Atg2b: T398 YETETARtPSSREEE (in vitro)
- Ripor1: T351 YsQsPPDtPSLREQA in PL48 (in vitro)
- Ptprr: T253 EPFVAVStPREKVAM (in vivo, human kinase); T253 EPFVAVStPREKVAM (in vitro, rat kinase)
- Mast2: S1337 KsAEPPRsPLLKRVQ (in vitro)
- Trp53bp2: T585 AAAVRPFtPQPSKDT (in vitro)
- Gigyf2: S30 sItsPPLsPALPKYK (in vitro)
- Ugdh: T474 SSKRIPytPGEIPkF (in vitro)
- Glra1: S408 PPPAPSKsPEEMRkL (in vivo and in vitro, human kinase)
- Nr5a1: S203 EYPEPYAsPPQQPGP (in vivo); S203 EYPEPYAsPPQQPGP (in vivo and in vitro, human kinase)
- Zc3hc1: S353 PIVsRtRsWEsssPV (in vivo); S358 tRsWEsssPVDRPEL (in vivo); S353 PIVsRtRsWEsssPV (in vitro, human kinase); S358 tRsWEsssPVDRPEL (in vitro, human kinase)
- Ripk3 (receptor-interacting serine-threonine kinase 3): T399 tLPFRGTtPGPVFTE (in vitro)
- Hnrnph1: S104 LKHtGPNsPDtANDG (in vitro)
- Dusp6: S159 DGSCSSSsPPLPVLG (in vivo, human kinase); S197 SATDSDGsPLSNSQP (in vivo, human kinase)
- Mybbp1a: S1280 VNGAtPVsPIEPEsK (in vitro)
- Fos: S32 DSLSYYHsPADSFSS (in vivo, human kinase)
- Snx2: T104 sPAVtPVtPttLIAP (in vitro)
- Ppp1r9b: S205 KLDADAVsPTVSQLs (in vitro); S15 GPGGPLRsAsPHRSA (in vivo and in vitro)
- Ubap2: T964 VALSTPPtPFQQASG (in vitro)
- Btg2: S147 QMMLGRSsPsKNYVM (in vitro, human kinase)
- Esr2: S87 WPTSGHLsPLATHCQ in ERbeta_N (in vivo); S105 LYAEPQKsPWCEARS in ERbeta_N (in vivo); S87 WPTSGHLsPLATHCQ in ERbeta_N (in vitro, human kinase); S105 LYAEPQKsPWCEARS in ERbeta_N (in vitro, human kinase)
- Srrm2: S1068 GsLsRsssPVtELtA (in vivo and in vitro, human kinase)
- Runx2: S319 SYLSQMTsPSIHSTt (in vivo, human kinase)
- Stxbp1: S241 DRGFDPSsPVLHELT in Sec1 (in vivo and in vitro); T574 IGSTHILtPQKLLDt in Sec1 (in vitro)
- Safb2: S387 RAPtAALsPEPQDsK (in vitro)
- Etv3: S139 SSGVVPQsAPPVPTA (in vitro)
- Klf4: S132 ASASSSSsPASSGPA (in vivo); S132 ASASSSSsPASSGPA (in vivo, human kinase)
- Rbpms: T118 VGtPNPStPLPNTVP (in vitro); T113 AKNKLVGtPNPstPL (in vivo and in vitro, human kinase); T118 VGtPNPstPLPNTVP (in vivo and in vitro, human kinase); T12 GKAEkENtPsEANLQ (in vitro, human kinase); S144 VPALYPSsPEVWAPY (in vivo, human kinase); S14 AEkENtPsEANLQEE (in vitro, human kinase); T187 WIPPSEAtSQGWkSR (in vitro, human kinase); S117 LVGtPNPstPLPNTV (in vitro, human kinase)
- Rtn4: T156 EPAAPPStPAAPKRR (in vitro)
- Aebp1: T1003 VDPSRPMtPQQRRMQ (in vitro)
- Kcnj11: S385 AKPKFSIsPDsLS__ (in vitro, human kinase); T341 GNTIKVPtPLCTARQ in IRK_C (in vitro, human kinase)
- Larp1: S751 LPttVPEsPNyRNAR (in vitro); T278 PVSVAPPtPAWQPET (in vitro)
- Rps6ka1: S369 HQLFRGFsFVATGLM in Pkinase_C (in vivo)
- Foxo3: S293 QLSkWPGsPTSRssD (in vivo)
- Dock1: T1772 QQtPPPVtPRAKLSF (in vitro)
- Jund: S90 APDGLLAsPDLGLLK in Jun (in vivo, human kinase); S100 LGLLKLAsPELERLI in Jun (in vivo, human kinase); T117 SNGLVTTtPTSTQFL in Jun (in vivo, human kinase)
- Rai1: T1051 TALSEPQtPGPPGLT (in vitro)
- H3c1: S10 tkQTARkstGGkAPr in Histone (in vitro)
- Raph1: S611 TSLMPPLsPQTKIIT (in vitro); T879 SQFPPPPtPPPVDSQ (in vitro)
- Mapk1: Y185 HtGFLtEyVAtRWYR in Pkinase (in vitro); Y185 HtGFLtEyVAtRWYR in Pkinase (in vitro, rat kinase)
- Map1b (microtubule-associated protein 1B): T1784 ksDIsPLtPREssPL (in vitro)
- Rexo1 (REX1, RNA exonuclease 1): T259 SRGAEPYtPALkKPC (in vitro)
- Dnajc30: T137 PPRPPPYtPRAPGGS (in vitro)
- Gtse1: S460 PQFSVGEsPGGVtPK (in vitro)
- Shc1: S36 TPPEELPsPSASSLG (in vivo)
- Map1a: T1806 PtRNEPttPSWLAEI (in vitro); T2182 ALALVPGtPtRtRHD (in vitro)
